EC 7.1.1.8: quinol-cytochrome-c reductase (BRENDA) (part 10 of 11)

pH optimum:
- below 10.0; Cereibacter sphaeroides [Glaser 1984]
- 7; Rhodopseudomonas palustris [Takamiya 1988]
- 7 (assay at); Saccharomyces cerevisiae, Mammalia [Gutierrez-Cirlos 2002, Covian 2004, Gutierrez-Cirlos 2004, Kessl 2005, Covian 2006, Ding 2006, Bazil 2013]
- 7.4 (assay at); Saccharomyces cerevisiae, Sus scrofa, Bos taurus, Cereibacter sphaeroides [Hunte 2002, Wang 2011, Yin 2010]
- 7.5-8; Saccharomyces cerevisiae, Bos taurus [Brandt 1997, Trumpower 2002]
- 8 (2,3-dimethoxy-5-methyl-6-decylbenzoquinol as substrate); Bos taurus [Speck 1984]
- 8 (assay at); Saccharomyces cerevisiae [Cape 2005b, Forquer 2006]
- 8 (cytochrome bc1 complex); Bos taurus [Zhang 2002]

pH range:
- 5-9.5; Cereibacter sphaeroides [Yu 1984]
- 5.4-9.2; Bos taurus [Brandt 1997]
- 5.5-9; Cereibacter sphaeroides [Yu 1983]
- 6-8; Rhodopseudomonas palustris [Takamiya 1988]
- 6.5-8 (activity increases with increasing pH); Bos taurus [Speck 1984]
- 6.5-9 (cytochrome bc1 complex); Bos taurus [Zhang 2002]

Temperature optimum:
- 20 °C (assay at); Saccharomyces cerevisiae [Covian 2006]
- 22 °C (assay at room temperature); Saccharomyces cerevisiae [Gutierrez-Cirlos 2004]
- 22 °C (room temperature, assay at); Saccharomyces cerevisiae [Gutierrez-Cirlos 2002]
- 23 °C (assay at); Saccharomyces cerevisiae, Sus scrofa, Bos taurus, Cereibacter sphaeroides [Kessl 2005, Cape 2005b, Wang 2011, Yin 2010]
- 25 °C (assay at); Bos taurus, Saccharomyces cerevisiae, Mammalia [Pember 2005, Hunte 2002, Bazil 2013]
- 25 °C (assay at, cytochrome bc1 complex); Bos taurus [Zhang 2002]

Temperature range:
- temperature dependent activity of complex III in preparations with phospholipids replaced by dimyristoylglycerophosphocholine; Saccharomyces cerevisiae [Froud 1984a]

pH stability:
- 5-9.5 (irreversibly denatured at pH lower than 5.0, stable at neutral pH, at pH 9.5 40% of the enzyme is irreversibly denatured after 19h); Cereibacter sphaeroides [Yu 1984]
- 5.5-9 (activity decreases drastically if pH is higher than 9.0 or lower than 5.5); Cereibacter sphaeroides [Yu 1983]

Thermal stability:
- half-life about 12 h in 10 mM Tris-acetate, pH 7.8; Cereibacter sphaeroides [Yu 1983]
- stable for several hours; Cereibacter sphaeroides [Yu 1984]
- 37 °C (stable at 37°C, progressively decreases at 4°C); Homo sapiens [Bouzidi 1996]
- 37 °C (stable at lower temperatures, becomes less stable when incubation temperature is raised, half-life time at 37°C is 15 min); Cereibacter sphaeroides [Yu 1984]

Stability:
- slight loss of activity during purification; Paracoccus denitrificans [Yang 1986]

Storage:
- -20°C, 50% w/v glycerol, spectral properties and reductase activity unaltered after 2 months, but decrease in electron transfer ratio; Bos taurus, Neurospora crassa [Engel 1983]
- -20°C, glycerol, completely stable for 6 months; Paracoccus denitrificans [Yang 1986]
- -20°C, isolated complex III is stored in presence of 50% glycerol, can be used for functional studies up to a month, for preparation of subunits only freshly prepared bc1 complex, because storage leads to partial degradation of some subunits by proteases; Bos taurus [Nelson 1978, Engel.W.D.; Schaegger 1980, Schaegger 1986]
- -20°C, stable in organic solvent; Cereibacter sphaeroides [Yu 1983]
- -20°C, stored in 50% glycerol; Paracoccus denitrificans [Meinhardt 1987]
- -50°C; Bos taurus [Ragman 1979]
- -70°C; Neurospora crassa [Linke 1986]
- -70°C, 50 mM Tris-HCl buffer, pH 8.0, 200 mM NaCl, 0.1 mg/ml dodecylmaltoside, 50% glycerol; Cereibacter sphaeroides [Andrews 1990]
- -70°C, complex III stable to storage and to repeated freeze-thawing; Bos taurus [Hatefi 1978, Gonzales-Halphen 1988]
- -70°C, stable for several weeks; Cereibacter sphaeroides [Yu 1984]
- -80°C; Bos taurus, Saccharomyces cerevisiae, Homo sapiens [Nalecz 1986, Cavazzoni 1993, Bouzidi 1996, Orii 1997]
- -80°C, lyophilized in 50% v/v glycerol; Cereibacter sphaeroides [Nelson 1977, Yu 1982b, Yu 1984, Guergova-Kuras 1999]
- 0°C, stable for several hours; Cereibacter sphaeroides [Yu 1984]
- 20°C loses 13% of its activity after 1 h; Cereibacter sphaeroides [Yu 1984]
- 4°C, 0.003 mM purified enzyme, 0.01% Tween 20, 250 mM sucrose, 1 week, stable; Saccharomyces cerevisiae [Gutierrez-Cirlos 2002]

Crystal structure:
- bc1 crystal structure analysis; Gallus gallus, Paracoccus denitrificans, Bos taurus, Spinacia oleracea, Rhodobacter capsulatus [Xia 2013]
- bc1 from Rhodobacter sphaeroides can only be crystallized bound to certain types of inhibitors such as stigmatellin and famoxadone, bc1 crystal structure analysis; Cereibacter sphaeroides [Xia 2013]
- crystallization of the enzyme cytochrome bc1 complex with mitochondrial cytochrome c and the antibody fragment FV18E11, protein solution with 120 mM ionic strength is rapidly mixed with precipitation solution containing 12% PEG 4000, 20 mM Tris-HCl, pH 7.5, hanging drop vapour diffusion method, 3 weeks at 4°C, X-ray diffraction structure determination and analysis, modeling; Saccharomyces cerevisiae [Hunte 2002]
- crystallized in the presence of stigmatellin or hexahydrodibenzothiophene, bc1 crystal structure analysis; Saccharomyces cerevisiae [Xia 2013]
- modelling of three-dimensional structure of cytochrome b; Saccharomyces cerevisiae [Brasseur 1988]
- multilayer membrane crystals of cytochrome reductase formed by the dialysis method at pH 5.5; Neurospora crassa [Weiss 1986]
- purified cytochrome bc1 complex with bound inhibitors 2,3,4-trimethoxy-5-decyl-6-methyl-phenol or 2,3,4-trimethoxy-5-methyl-6-decyl-phenol, the latter in a 4fold molar excess, 2-4 weeks, X-ray diffraction structure determination and analysis; Bos taurus [Zhang 2002]
- purified enzyme with inhibitor 5-n-heptyl-6-hydroxy-4,7-dioxobenzothiazole bound, microseeding and vapour diffusion method, protein solution contains 50 mg/ml protein, mixing with precipitant solution containing 5% PEG 4000, Tris-HCl, pH 7.5, 0.05% n-undecyl-beta-D-maltopyranoside, 0.01 mM 5-n-heptyl-6-hydroxy-4,7-dioxobenzothiazole, room temperature, a few days, X-ray diffraction structure determination and analysis at 2.5 A resolution; Saccharomyces cerevisiae [Palsdottir 2003]
- purified native oxidized enzyme complex or enzyme bound to antimycin A1 or 2-nonyl-4-hydroxyquinoline N-oxide, hanging drop vapour diffusion method, 20 mg/ml protein in 50 mM MOPS, pH 7.2, 20 mM ammonium acetate, 20% w/v glycerol, and either 0.1% decanoyl-N-methylglucamide or 0.1% diheptanoyl phosphatidylcholine, or 0.16% sucrose monocaprate, mixed with precipitant solution, X-ray diffraction structure determination and analysis at 2.4-3.2 A resolution, modeling; Bos taurus [Gao 2003]
- purified recombinant fully functional complex, hanging drop vapour diffusion method, 20 mg/ml protein in 25 mM sodium phosphate, pH 7.5, 250 mM NaCl and 0.02% beta-ddodecyl-malto-pyranoside is mixed with reservoir solution, containing 100 mM sodium acetate, pH 4.6, 50 mM NaCl, 33% 2-methyl-2,4-pentandiol, in a 1:2 ratio, 18°C, 4 days, X-ray diffraction structure determination and analysis at 2.7 A resolution, molecular replacement; Paracoccus denitrificans [Kleinschroth 2011]

Cloning:
- all of the genes for the subunits of the yeast including QCR6, the nuclear gene encoding subunit 6 have been cloned and sequenced; Saccharomyces cerevisiae [Schmitt 1990]
- CBP3 gene cloned by transformation of a mutant from complementation group G28 with a yeast genomic library; Saccharomyces cerevisiae [Wu 1989]
- cDNA encoding subunit I of the cytochrome reductase cloned and sequenced; Neurospora crassa [Weiss 1990]
- cDNA encoding the Rieske iron-sulfur protein QPc-9.5 kDa isolated and sequenced; Bos taurus [Yu 1993]
- cloning and mapping of the yeast nuclear genes for the core II and Rieske iron-sulphur protein, reintroduced into yeast cells on multi-copy plasmids; Saccharomyces cerevisiae [Van Loon 1983b]
- cloning of human mitochondrial genes, comparison with bovine mitochondrial genes; Homo sapiens [Anderson 1982]
- cloning of the COR1 gene for 44 kDa core subunit; Saccharomyces cerevisiae [Tzagoloff 1986]
- cloning of the structural gene for the 40-kDa subunit II in pEMBL and M13 vectors and DNA sequence analysis; Saccharomyces cerevisiae [Oudshoorn 1987]
- complete sequence of bovine mitochondrial DNA in a clone library in multicopy plasmid vectors; Bos taurus [Anderson 1982]
- cytochrome b gene, DNA sequence determination of wild-type and mutant strains; Saccharomyces cerevisiae [Ding 2006]
- DNA sequence of the Rieske ISP determined; Paracoccus denitrificans, Saccharomyces pastorianus, Spinacia oleracea, Rhodobacter capsulatus [Schaegger 1987]
- expressed in Paracoccus denitrificans; Paracoccus denitrificans [Dadak 2008]
- expressed in Saccharomyces cerevisiae; Saccharomyces cerevisiae [Covian 2009]
- expression of the Rieske [2Fe-2S] cluster from gene petA in Escherichia coli as full length membraneous protein or as truncated soluble protein, phylogenetic analysis of Rieske ISPs, genes petA and petB; Aquifex aeolicus [Schuetz 2003]
- fbc operon cloned and sequenced; Rhodobacter capsulatus [Andrews 1990]
- fbcB and fbcC genes cloned using PCR amplification; Cereibacter sphaeroides [Guergova-Kuras 1999]
- gene fbcF cloned and expressed in Escherichia coli; Cereibacter sphaeroides [Saribas 1998]
- gene fusions; Cereibacter sphaeroides [Trumpower 1990]
- genes encoding all of the subunits cloned and sequenced; Saccharomyces cerevisiae [Trumpower 1990]
- genes encoding the four subunits of the bf complex cloned and sequenced; Nostoc sp. [Trumpower 1990]
- nuclear genes coding for the 17000 kDa, 14000 kDa and 11000 kDa subunits isolated from a clone bank of yeast nuclear DNA; Saccharomyces cerevisiae [Van Loon 1982]
- nucleotide sequence of the pet operon determined; Rhodobacter capsulatus [Davidson 1987]
- operon encoding the bc1 complex cloned and sequenced; Paracoccus denitrificans [Trumpower 1990]
- operon encoding the bc1 complex cloned and sequenced, operon disrupted by transposon insertion; Bradyrhizobium japonicum [Trumpower 1990]
- petABC operon encoding the subunits of the cytochrome bc1 complex sequenced, petB gene cloned; Rubrivivax gelatinosus [Ouchane 2002]
- recombinant expression of cyt bc1DELTAac complex fused with a C-terminal deca-histidine-tag at cyt b; Paracoccus denitrificans [Kleinschroth 2011]
- segment of the iron-sulfur protein gene from Neurospora crassa used to detect the yeast gene by Southern analysis, yeast gene, which contains no introns, expressed in Escherichia coli; Saccharomyces cerevisiae [Beckmann 1987]
- strain pMTO-404/MTRKB1 constructed by deletion of the chromosomal copy of the pet operon from green strain MT1131 and genetic complementation with a plasmid pMTO-404 containing the operon and a tetracycline resistance gene; Rhodobacter capsulatus [Robertson 1993]
- structural genes petA for the Rieske FeS protein, petB for cytochrome b and petC for cytochrome c1 cloned by complementation, using a mutant defective in this complex; Rhodobacter capsulatus [Daldal 1987]

Purification:
- active enzyme to homogeneity; Saccharomyces cerevisiae [Palsdottir 2003]
- cytochrome b polypeptide; Neurospora crassa [Marres 1977]
- cytochrome c1; Bos taurus [Wakabayashi 1980]
- differential centrifugation; Paracoccus denitrificans [Dadak 2008]
- fully oxidized enzyme complex to homogeneity; Bos taurus [Gao 2003]
- isolation of mitochondria, solubilizatioin of membranes, sucrose gradient ultracentrifugation; Saccharomyces cerevisiae [Braun 2009]
- native enzyme complex from membranes, recombinant membraneous and soluble [2Fe-2S] proteins from Escherichia coli to homogeneity; Aquifex aeolicus [Schuetz 2003]
- Ni-NTA agarose bead chromatography; Homo sapiens [Chang 2015]
- partial; Helianthus tuberosus [Eposti 1985]
- purification of cytochrome c1, and the Rieske ISP with soluble fragments; Paracoccus denitrificans [Ritter 2003]
- purification of the active enzyme complex III from mitochondria; Rattus norvegicus [Sun 2003]
- Rieske-type iron-sulfur protein; Thermus thermophilus [Degli Esposti 1987]
- separation of multienzyme complex III components from heart mitochondria; Mus musculus, Bos taurus [Schilling 2006]
- to homogeneity from heart mitochondria; Bos taurus [Pember 2005]
- ubiquinone-binding protein QPc-9.5 kDa; Bos taurus [Usui 1990]

Renaturation:
- reconstitution; Cyberlindnera jadinii, Rattus norvegicus, Bos taurus, Columba sp. [Rieske 1976]
- reconstitution of the solubilized membrane-protein complex in phospholipid vesicles; Bos taurus [Pember 2005]

Application:
- medicine (complex III deficiency in the muscle mitochondria); Homo sapiens [Bouzidi 1996]
- medicine (peripheral arterial disease); Homo sapiens [Brass 2001]
- medicine (serum ubiquinol cytochrome c reductase hinge is a diagnostic biomarker for lung adenocarcinoma); Homo sapiens [Gao 2016]
- medicine (test of respiratory-chain dysfunction in human mitochondrial myopathies); Homo sapiens [Morgan-Hughes 1990]
- medicine (the enzyme is a potential independent favorable prognostic factor for recurrence and survival of patients with clear cell renal cell carcinoma after nephrectomy); Homo sapiens [Liu 2016]
- the complex from the alpha-proteobacterium Paracoccus denitrificans is a model for the medically relevant mitochondrial complexes Paracoccus denitrificans; Paracoccus denitrificans [Kleinschroth 2011]

References:
[Rieske 1976] Rieske, J.S. Composition, structure, and function of complex III of the respiratory chain (1976), Biochim. Biophys. Acta, 456, 195-247.
[Marres 1977] Marres, C.A.M.; Slater, E.C. Polypeptide composition of purified QH2: cytochrome c oxidoreductase from beef-heart mitochondria (1977), Biochim. Biophys. Acta, 462, 531-548.
[Nelson 1977] Nelson, B.D.; Mendel-Hartvig, I. Immunological studies on beef-heart ubiquinol-cytochrome c reductase (complex III) (1977), Eur. J. Biochem., 80, 267-274.
[Hatefi 1978] Hatefi, Y. Preparation and properties of dihydroubiquinone: cytochrome c oxidoreductase (complex III) (1978), Methods Enzymol., 53, 35-40.
[Nelson 1978] Nelson, B.D.; Gellerfors, P. Characterization and resolution of complex III from beef heart mitochondria (1978), Methods Enzymol., 53, 80-91.
[Ragman 1979] Ragman, I. Reconstitution of energy conservation (1979), Methods Enzymol., 78, 715-736.
[Engel.W.D.; Schaegger 1980] Engel.W.D.; Schaegger, H.; von Jagow, G. Ubiquinol-cytochrome c reductase (EC 1.10.2.2). Isolation in triton X-100 by hydroxyapatite and gel chromatography. Structural and functional properties (1980), Biochim. Biophys. Acta, 592, 211-222.
[Wakabayashi 1980] Wakabayashi, S.; Matsubara, H.; Kim, C.H.; Kawai, K.; King, T.E. The complete amino acid sequence of bovine heart cytochrome C1 (1980), Biochem. Biophys. Res. Commun., 97, 1548-1554.
[Anderson 1982] Anderson, S.; de Brujin, M.H.L.; Coulson, A.R.; Eperon, I.C.; Sanger, F.; Young, I.G. Complete sequence of bovine mitochondrial DNA. Conserved features of the mammalian mitochondrial genome (1982), J. Mol. Biol., 156, 683-717.
[Yu 1982b] Yu, L.; Yu, C.A. Isolation and properties of the cytochrome B-C1 complex from Rhodopseudomonas sphaeroides (1982), Biochem. Biophys. Res. Commun., 108, 1285-1292.
[Van Loon 1982] Van Loon, A.P.G.M.; de Groot, R.; van Eyk, E.; van der Horst, G.T.J.; Grivell, L.A. Isolation and characterization of nuclear genes coding for subunits of the yeast ubiquinol-cytochrome c reductase complex (1982), Gene, 20, 323-337.
[Engel 1983] Engel, W.D.; Schaegger, H.; von Jagow, G. Isolation of complex III from various mitochondria. Comparison of the structural and functional properties of the preparations from beef heart, calf liver and Neurospora crassa (1983), Hoppe-Seyler's Z. Physiol. Chem., 364, 1753-1763.
[Yu 1983] Yu, L.; Yu, C.A. The existence of an antimycin A insensitive ubiquinol-cytochrome c reductase activity in the photosynthetic apparatus (1983), Biochem. Biophys. Res. Commun., 112, 450-457.
[Van Loon 1983b] Van Loon, A.P.G.M.; Maarse, A.C.; Riezman, H.; Grivell, L.A. Isolation, characterization and regulation of expression of the nuclear genes for the core II and Rieske iron-sulphur proteins of the yeast ubiquinol-cytochrome c reductase (1983), Gene, 26, 261-272.
[Froud 1984a] Froud, R.J.; Ragan, C.I. Cytochrome c mediates electron transfer between ubiquinol-cytochrome c reductase and cytochrome c oxidase by free diffusion along the surface of the membrane (1984), Biochem. J., 217, 561-571.
[Glaser 1984] Glaser, E.G.; Meinhardt, S.W.; Crofts, A.R. Reduction of cytochrome b-561 through the antimycin-sensitive site of the ubiquinol-cytochrome c2 oxidoreductase complex of Rhodopseudomonas sphaeroides (1984), FEBS Lett., 178, 336-342.
[Speck 1984] Speck, S.H.; Margoliash, E. Characterization of the interaction of cytochrome c and mitochondrial ubiquinol-cytochrome c reductase (1984), J. Biol. Chem., 259, 1064-1072.
[Yu 1984] Yu, L.; Mei, Q.C.; Yu, C.A. Characterization of purified cytochrome b-c1 complex from Rhodopseudomonas sphaeroides R-26 (1984), J. Biol. Chem., 259, 5752-5760.
[Eposti 1985] Eposti, M.D.; Flamini, E.; Zannoni, D. Functional characterization and partial purification of the ubiquinol-cytochrome c oxidoreductase from higher plant mitochondria (Helianthus tuberosus) (1985), Plant Physiol., 77, 758-764.
[Linke 1986] Linke, P.; Weiss, H. Reconstitution of ubiquinol-cytochrome-c reductase from Neurospora mitochondria with regard to subunits I and II (1986), Methods Enzymol., 126, 201-210.
[Nalecz 1986] Nalecz, M.J.; Casey, R.P.; Azzi, A. Use of N,N-dicyclohexylcarbodiimide to study membrane-bound enzymes (1986), Methods Enzymol., 125, 86-108.
[Schaegger 1986] Schaegger, H.; Link, T.A.; Engel, W.D.; von Jagow, G. Isolation of the eleven protein subunits of the bc1 complex from beef heart (1986), Methods Enzymol., 126, 224-237.
[Tzagoloff 1986] Tzagoloff, A.; Wu, M.; Crivellone, M. Assembly of the mitochondrial membrane system. Characterization of COR1, the structural gene for the 44-kilodalton core protein of yeast coenzyme QH2-cytochrome c reductase (1986), J. Biol. Chem., 261, 17163-17169.
[Weiss 1986] Weiss, H.; Hovmoeller, S.; Leonard, K. Preparation of membrane crystals of ubiquinol-cytochrome-c reductase from Neurospora mitochondria and structure analysis by electron microscopy (1986), Methods Enzymol., 126, 191-201.
[Yang 1986] Yang, X.; Trumpower, B.L. Purification of a three-subunit ubiquinol-cytochrome c oxidoreductase complex from Paracoccus denitrificans [published erratum appears in J Biol Chem 1986 Nov 25;261(33):15813] (1986), J. Biol. Chem., 261, 12282-12289.
[Beckmann 1987] Beckmann, J.D.; Ljungdahl, P.O.; Lopez, J.L.; Trumpower, B.L. Isolation and characterization of the nuclear gene encoding the Rieske iron-sulfur protein (RIP1) from Saccharomyces cerevisiae (1987), J. Biol. Chem., 262, 8901-8909.
[Daldal 1987] Daldal, F.; Davidson, E.; Cheng, S. Isolation of the structural genes for the Rieske Fe-S protein, cytochrome b and cytochrome c1 all components of the ubiquinol: cytochrome c2 oxidoreductase complex of Rhodopseudomonas capsulata (1987), J. Mol. Biol., 195, 1-12.
[Davidson 1987] Davidson, E.; Daldal, F. Primary structure of the bc1 complex of Rhodopseudomonas capsulata. Nucleotide sequence of the pet operon encoding the Rieske cytochrome b, and cytochrome c1 apoprotein (1987), J. Mol. Biol., 195, 13-24.
[Degli Esposti 1987] Degli Esposti, M.; Ballester, F.; Solaini, G.; Lenaz, G. The circular-dichroic properties of the 'Rieske'iron-sulphur protein in the mitochondrial ubiquinol:cytochrome c reductase (1987), Biochem. J., 241, 285-290.
[Meinhardt 1987] Meinhardt, S.W.; Yang, X.; Trumpower, B.L.; Ohnishi, T. Identification of a stable ubisemiquinone and characterization of the effects of ubiquinone oxidation-reduction status on the Rieske iron-sulfur protein in the three-subunit ubiquinol-cytochrome c oxidoreductase complex of Paracoccus denitrificans (1987), J. Biol. Chem., 262, 8702-8706.
[Oudshoorn 1987] Oudshoorn, P.; van Steeg, H.; Swinkels, B.W.; Shoppink, P.; Grivell, L.A. Subunit II of yeast QH2:cytochrome-c oxidoreductase. Nucleotide sequence of the gene and features of the protein (1987), Eur. J. Biochem., 163, 97-103.
[Schaegger 1987] Schaegger, H.; Borchart, U.; Link, T.A.; von Jagow, G. Isolation and amino acid sequence of the Rieske iron sulfur protein of beef heart ubiquinol:cytochrome c reductase (1987), FEBS Lett., 219, 161-168.
[Brasseur 1988] Brasseur, R. Calculation of the three-dimensional structure of Saccharomyces cerevisiae cytochrome b inserted in a lipid matrix (1988), J. Biol. Chem., 263, 12571-12575.
[Gonzales-Halphen 1988] Gonzales-Halphen, D.; Lindorfer, A.; Capaldi, M.A. Subunit arrangement in beef heart complex III (1988), Biochemistry, 27, 7021-7031.
[Takamiya 1988] Takamiya, K.I. Enzymatic properties of ubiquinol:cytochrome c2 oxidoreductase in situ in Rhodopseudomonas palustris membranes (1988), J. Biochem., 103, 755-758.
[Wu 1989] Wu, M.; Tzagoloff, A. Identification and characterization of a new gene (CBP3)required for the expression of yeast conezyme QH2-cytochrome c reductase (1989), J. Biol. Chem., 254, 11122-11130.
[Andrews 1990] Andrews, K.M.; Crofts, A.R.; Gennis, R.B. Large-scale purification and characterization of a highly active four-subunit cytochrome bc1 complex from Rhodobacter sphaeroides (1990), Biochemistry, 29, 2645-2651.
[Morgan-Hughes 1990] Morgan-Hughes, J.A.; Schapira, A.H.V.; Cooper, J.M.; Holt, I.J.; Harding, A.E.; Clark, J.B. The molecular pathology of respiratory-chain dysfunction in human mitochondrial myopathies (1990), Biochim. Biophys. Acta, 1018, 217-222.
[Schmitt 1990] Schmitt, M.E.; Phillips, J.D.; Trumpower, B.L. Genetic controls of mitochondrial development and function. Genetic analysis of subunits 6 and 9 of yeast ubiquinol-cytochrome c oxidoreductase complex (1990), Biochim. Biophys. Acta, 1018, 119-123.
[Trumpower 1990] Trumpower, B.L. Cytochrome bc1 complexes of microorganisms (1990), Microbiol. Rev., 54, 101-129.
[Usui 1990] Usui, S.; Yu, L.; Yu, C.A. The small molecular mass ubiquinone-binding protein (QPc-9.5 kDa) in mitochondrial ubiquinol-cytochrome c reductase: isolation, ubiquinone-binding domain, and immunoinhibition (1990), Biochemistry, 29, 4618-4626.
[Weiss 1990] Weiss, H.; Leonard, K.; Neupert, W. Puzzling subunits of mitochondrial cytochrome reductase (1990), Trends Biochem. Sci., 15, 178-180.
[Cavazzoni 1993] Cavazzoni, M.; Svobodova, J.; De Santis, A.; Fato, R.; Lenaz, G. Steady-state kinetics of ubiquinol-cytochrome c reductase in Saccharomyces cerevisiae mitochondria: effects of fluidity changes obtained by different growth temperatures (1993), Arch. Biochem. Biophys., 303, 246-254.
[Robertson 1993] Robertson, D.E.; Ding, H.; Chelminski, P.R.; Slaughter, C.; Hsu, J.; Moomaw, C.; Tokito, M.; Dutton, P.L.; Daldal, F. Hydroubiquinone-cytochrome c2 oxidoreductase from Rhodobacter capsulatus: Definition of a minimal, functional isolated preparation (1993), Biochemistry, 32, 1310-1317.
[Yu 1993] Yu, C.A.; Yu, L. Mitochondrial ubiquinol-cytochrome c reductase complex: Crystallization and protein:ubiquinone interaction (1993), J. Bioenerg. Biomembr., 25, 259-273.
[Bouzidi 1996] Bouzidi, M.F.; Carrier, H.; Godinot, C. Antimycin resistance and ubiquinol cytochrome c reductase instability associated with a human cytochrome b mutation (1996), Biochim. Biophys. Acta, 1317, 199-209.
[Brandt 1997] Brandt, U.; Okun, J.G. Role of deprotonation events in ubihydroquinone:cytochrome c oxidoreductase from bovine heart and yeast mitochondria (1997), Biochemistry, 36, 11234-11240.
[Orii 1997] Orii, Y.; Miki, T. Oxidation process of bovine heart ubiquinol-cytochrome c reductase as studied by stopped-flow rapid-scan spectrophotometry and simulations based on the mechanistic Q cycle model (1997), J. Biol. Chem., 272, 17594-17604.
[Saribas 1998] Saribas, A.S.; Valkova-Valchanova, M.; Tokito, M.K.; Zhang, Z.; Berry, E.A.; Daldal, F. Interactions between the Cytochrome b, Cytochrome c1, and Fe-S protein subunits at the ubihydroquinone oxidation site of the bc1 complex of Rhodobacter capsulatus (1998), Biochemistry, 37, 8105-8114.
[Guergova-Kuras 1999] Guergova-Kuras, M.; Salcedo-Hernandez, R.; Bechmann, G.; Kuras, R.; Gennis, R.B.; Crofts, A.R. Expression and one-step purification of a fully active polyhistidine-tagged cytochrome bc1 complex from Rhodobacter sphaeroides (1999), Protein Expr. Purif., 15, 370-380.
[Brass 2001] Brass, E.P.; Hiatt, W.R.; Gardner, A.W.; Hoppel, C.L. Decreased NADH dehydrogenase and ubiquinol-cytochrome c oxidoreductase in peripheral arterial disease (2001), Am. J. Physiol., 280, H603-H609.
[Ouchane 2002] Ouchane, S.; Agalidis, I.; Astier, C. Natural resistance to inhibitors of the ubiquinol cytochrome c oxidoreductase of Rubrivivax gelatinosus: sequence and functional analysis of the cytochrome bc1 complex (2002), J. Bacteriol., 184, 3815-3822.
[Pember 2005] Pember, S.O.; Fleck, L.C.; Moberg, W.K.; Walker, M.P. Mechanistic differences in inhibition of ubiquinol cytochrome c reductase by the proximal Qo-site inhibitors famoxadone and methoxyacrylate stilbene (2005), Arch. Biochem. Biophys., 435, 280-290.
[Schuetz 2003] Schuetz, M.; Schoepp-Cothenet, B.; Lojou, E.; Woodstra, M.; Lexa, D.; Tron, P.; Dolla, A.; Durand, M.C.; Stetter, K.O.; Baymann, F. The naphthoquinol oxidizing cytochrome bc1 complex of the hyperthermophilic knallgasbacterium Aquifex aeolicus: properties and phylogenetic relationships (2003), Biochemistry, 42, 10800-10808.
[Ritter 2003] Ritter, M.; Anderka, O.; Ludwig, B.; Mantele, W.; Hellwig, P. Electrochemical and FTIR spectroscopic characterization of the cytochrome bc1 complex from Paracoccus denitrificans: evidence for protonation reactions coupled to quinone binding (2003), Biochemistry, 42, 12391-12399.
[Gao 2003] Gao, X.; Wen, X.; Esser, L.; Quinn, B.; Yu, L.; Yu, C.A.; Xia, D. Structural basis for the quinone reduction in the bc1 complex: a comparative analysis of crystal structures of mitochondrial cytochrome bc1 with bound substrate and inhibitors at the Qi site (2003), Biochemistry, 42, 9067-9080.
[Trumpower 2002] Trumpower, B.L. A concerted, alternating sites mechanism of ubiquinol oxidation by the dimeric cytochrome bc1 complex (2002), Biochim. Biophys. Acta, 1555, 166-173.
[Hunte 2002] Hunte, C.; Solmaz, S.; Lange, C. Electron transfer between yeast cytochrome bc1 complex and cytochrome c: a structural analysis (2002), Biochim. Biophys. Acta, 1555, 21-28.
[Zhang 2002] Zhang, L.; Li, Z.; Quinn, B.; Yu, L.; Yu, C.A. Nonoxidizable ubiquinol derivatives that are suitable for the study of the ubiquinol oxidation site in the cytochrome bc1 complex (2002), Biochim. Biophys. Acta, 1556, 226-232.
[Gutierrez-Cirlos 2002] Gutierrez-Cirlos, E.B.; Trumpower, B.L. Inhibitory analogs of ubiquinol act anti-cooperatively on the yeast cytochrome bc1 complex. Evidence for an alternating, half-of-the-sites mechanism of ubiquinol oxidation (2002), J. Biol. Chem., 277, 1195-1202.
[Palsdottir 2003] Palsdottir, H.; Lojero, C.G.; Trumpower, B.L.; Hunte, C. Structure of the yeast cytochrome bc1 complex with a hydroxyquinone anion Qo site inhibitor bound (2003), J. Biol. Chem., 278, 31303-31311.
[Covian 2004] Covian, R.; Gutierrez-Cirlos, E.B.; Trumpower, B.L. Anti-cooperative oxidation of ubiquinol by the yeast cytochrome bc1 complex (2004), J. Biol. Chem., 279, 15040-15049.
[Gutierrez-Cirlos 2004] Gutierrez-Cirlos, E.B.; Merbitz-Zahradnik, T.; Trumpower, B.L. Inhibition of the yeast cytochrome bc1 complex by ilicicolin H, a novel inhibitor that acts at the Qn site of the bc1 complex (2004), J. Biol. Chem., 279, 8708-8714.
[Sun 2003] Sun, G.; Kinter, M.T.; Anderson, V.E. Mass spectrometric characterization of mitochondrial electron transport complexes: subunits of the rat heart ubiquinol-cytochrome c reductase (2003), J. Mass Spectrom., 38, 531-539.
[Schilling 2006] Schilling, B.; Murray, J.; Yoo, C.B.; Row, R.H.; Cusack, M.P.; Capaldi, R.A.; Gibson, B.W. Proteomic analysis of succinate dehydrogenase and ubiquinol-cytochrome c reductase (complex II and III) isolated by immunoprecipitation from bovine and mouse heart mitochondria (2006), Biochim. Biophys. Acta, 1762, 213-222.
[Kessl 2005] Kessl, J.J.; Ha, K.H.; Merritt, A.K.; Lange, B.B.; Hill, P.; Meunier, B.; Meshnick, S.R.; Trumpower, B.L. Cytochrome b mutations that modify the ubiquinol-binding pocket of the cytochrome bc1 complex and confer anti-malarial drug resistance in Saccharomyces cerevisiae (2005), J. Biol. Chem., 280, 17142-17148.
[Cape 2005b] Cape, J.L.; Strahan, J.R.; Lenaeus, M.J.; Yuknis, B.A.; Le, T.T.; Shepherd, J.N.; Bowman, M.K.; Kramer, D.M. The respiratory substrate rhodoquinol induces Q-cycle bypass reactions in the yeast cytochrome bc1 complex: mechanistic and physiological implications (2005), J. Biol. Chem., 280, 34654-34660.
[Covian 2006] Covian, R.; Trumpower, B.L. Regulatory interactions between ubiquinol oxidation and ubiquinone reduction sites in the dimeric cytochrome bc1 complex (2006), J. Biol. Chem., 281, 30925-30932.
[Ding 2006] Ding, M.G.; di Rago, J.P.; Trumpower, B.L. Investigating the Qn site of the cytochrome bc1 complex in Saccharomyces cerevisiae with mutants resistant to ilicicolin H, a novel Qn site inhibitor (2006), J. Biol. Chem., 281, 36036-36043.
[Forquer 2006] Forquer, I.; Covian, R.; Bowman, M.K.; Trumpower, B.L.; Kramer, D.M. Similar transition states mediate the Q-cycle and superoxide production by the cytochrome bc1 complex (2006), J. Biol. Chem., 281, 38459-38465.
[Dadak 2008] Dadak, V.; Holik, M. Electrostatic attraction between cytochrome bc1 and cytochrome c affects kinetics of cytochrome c reduction (2008), Biochemistry (Moscow), 73, 870-880.
[Covian 2009] Covian, R.; Trumpower, B.L. The rate-limiting step in the cytochrome bc1 complex (Ubiquinol-Cytochrome c Oxidoreductase) is not changed by inhibition of cytochrome b-dependent deprotonation: implications for the mechanism of ubiquinol oxidation at center P of the bc1 complex (2009), J. Biol. Chem., 284, 14359-14367.
[Braun 2009] Braun, H.P.; Sunderhaus, S.; Boekema, E.J.; Kouril, R. Chapter 10 purification of the cytochrome C reductase/cytochrome C oxidase super complex of yeast mitochondria (2009), Methods Enzymol., 456, 183-190.
[Kleinschroth 2011] Kleinschroth, T.; Castellani, M.; Trinh, C.H.; Morgner, N.; Brutschy, B.; Ludwig, B.; Hunte, C. X-ray structure of the dimeric cytochrome bc1 complex from the soil bacterium Paracoccus denitrificans at 2.7-A resolution (2011), Biochim. Biophys. Acta, 1807, 1606-1615.
[Xia 2013] Xia, D.; Esser, L.; Tang, W.K.; Zhou, F.; Zhou, Y.; Yu, L.; Yu, C.A. Structural analysis of cytochrome bc1 complexes: implications to the mechanism of function (2013), Biochim. Biophys. Acta, 1827, 1278-1294.
[Wang 2011] Wang, F.; Li, H.; Wang, L.; Yang, W.C.; Wu, J.W.; Yang, G.F. Design, syntheses, and kinetic evaluation of 3-(phenylamino)oxazolidine-2,4-diones as potent cytochrome bc1 complex inhibitors (2011), Bioorg. Med. Chem., 19, 4608-4615.
[Bazil 2013] Bazil, J.N.; Vinnakota, K.C.; Wu, F.; Beard, D.A. Analysis of the kinetics and bistability of ubiquinol:cytochrome c oxidoreductase (2013), Biophys. J., 105, 343-355.
[Yin 2010] Yin, Y.; Yang, S.; Yu, L.; Yu, C.A. Reaction mechanism of superoxide generation during ubiquinol oxidation by the cytochrome bc1 complex (2010), J. Biol. Chem., 285, 17038-17045.
[Liu 2016] Liu, W.S.; Liu, Y.D.; Fu, Q.; Zhang, W.J.; Xu, L.; Chang, Y.; Xu, J.J. Prognostic significance of ubiquinol-cytochrome c reductase hinge protein expression in patients with clear cell renal cell carcinoma (2016), Am. J. Cancer Res., 6, 797-805 .
[Chang 2015] Chang, J.; Jung, H.J.; Park, H.J.; Cho, S.W.; Lee, S.K.; Kwon, H.J. Cell-permeable mitochondrial ubiquinol-cytochrome c reductase binding protein induces angiogenesis in vitro and in vivo (2015), Cancer Lett., 366, 52-60 .
[Gao 2016] Gao, F.; Liu, Q.; Li, G.; Dong, F.; Qiu, M.; Lv, X.; Zhang, S.; Guo, Z. Identification of ubiquinol cytochrome c reductase hinge (UQCRH) as a potential diagnostic biomarker for lung adenocarcinoma (2016), Open Biology, 6, 150256 .